Histone deacetylase inhibition leads to Histone acetylation, increase
Key event relationship 1709, AOP-Wiki
Upstream event: Histone deacetylase inhibition
Downstream event: Histone acetylation, increase

Taxa (evidence): Homo sapiens (high), Rattus norvegicus (high), Mus musculus (high), Oryctolagus cuniculus (moderate), Brassica napus (moderate)
Life stages: All life stages (moderate)
Sex: Unspecific (high)

Part of:
- Histone deacetylase inhibition leading to testicular atrophy (AOP 212)
- Histone deacetylase inhibition leads to neural tube defects (AOP 275)

Description:
The HDAC inhibitors (HDIs) inhibit deacetylation of the histone, leading to the increase in histone acetylation and gene transcription. HDACs deacetylate acetylated histone in epigenetic regulation [Falkenberg and Johnstone, 2014].
Histone acetylation is one of the major epigenetic mechanisms and belongs to the posttranslational modifications of histones. Histone acetyltransferase is setting the mark, and deacetylase (HDAC) is responsible for removing the acetyl group from specific lysine residues of the histones. It has been shown that the inhibition of HDACs leads to a hyperacetylation of histones and in general to an imbalance of other histone modifications.

Biological plausibility:
HDACs are important proteins in the epigenetic regulation of gene transcription. Upon the inhibition of HDAC by HDIs, lysine in histone remains acetylated which leads to transcriptional activation or repression, changes in DNA replication, and DNA damage repair [Wade et al., 2008].
In all eukaryotes, the DNA containing the genetic information of an organism is organized in chromatin. The basic unit of chromatin is the nucleosome around which the naked DNA is wrapped. A nucleosome consists of two copies of each of the core histones H2A, H2B, H3, and H4 [Luger et al., 1997]. In order to dynamically regulate this highly complex structure several mechanisms are involved, including the posttranslational modifications of histones (reviewed in [Bannister and Kouzarides, 2011; Kouzarides, 2007]. For a long time, it is known that histones get acetylated and that this reaction is catalyzed by histone acetyltransferases (HAT) whereas the acetyl groups are removed by histone deacetylases (HDAC). Inhibition of HDACs by small-molecule compounds leads to hyperacetylation of the histones as the homeostasis of acetylation and deacetylation is disturbed (reviewed in [Gallinari et al., 2007]).

Empirical evidence:
The major empirical evidence came from the incubation of cell culture cells with small molecule compounds that inhibit HDAC enzymes followed by western blots or acid urea gel analysis. The first evidence was shown by Riggs et al. who showed that incubation of HeLa cells with n-butyrate leads to an accumulation of acetylated histone proteins [Riggs et al., 1977]. Later, it was shown that n-butyrate specifically increases the acetylation of histone by the incorporation of radioactive [3H]acetate and analysis of the histones on acid urea gels that allow the detection of acetylated histones [Cousens et al., 1979]. TSA was shown to be an HDAC inhibitor by acid urea gel analysis in 1990 [Yoshida et al., 1990] and good evidence for VPA as an HDAC inhibitor in vitro and in vivo was shown using acetyl-specific antibodies and western blot [Gottlicher et al., 2001].
There exist several pieces of evidence showing the link between histone deacetylase inhibition and increase in histone acetylation as follows:
- Exposure of mouse embryos in utero to VPA and TSA (two well-known HDAC inhibitors) showed an increased histone acetylation level in whole embryo extracts and was also shown in situ immuno-stainings [Menegola et al., 2005].
- HDAC inhibition by HDIs leads to hyperacetylation of histone and a large number of cellular proteins such as NF-kappaB [Falkenberg and Johnstone, 2014; Chen et al., 2018].
- The concentrations of half-maximum inhibitory effect (IC50) for HDAC enzyme inhibition of 20 valproic acid derivatives correlated with teratogenic potential of the compounds, and HDAC inhibitory compounds showed hyperacetylation of core histone 4 in treated F9 cells [Eikel et al., 2006].
- HDIs increase histone acetylation in the brain [Schroeder et al., 2013].
- More acetylation sites on the histones H3 and H4 are responsive to SAHA than to MS-275 indicating that an HDI selectivity exists [Choudhary et al., 2009].
- HDI AR-42 induces acetylation of histone H3 in a dose-response manner in human pancreatic cancer cell lines [Henderson et al., 2016].
- MAA treatment in rats (650 mg/kg, for 4, 8, 12, and 24 hrs) induced hyperacetylation in histones H3 and H4 of testis nuclei [Wade et al., 2008].
- HDAC inhibition induced by valproic acid (VPA) leads to histone hyperacetylation in mouse teratocarcinoma cell line F9 [Eikel et al., 2006].
- Hyperacetylation of histone H3 was observed in HDAC1-deficient ES cells [Lagger et al., 2002].
- The treatment of MAA induced histone acetylation in H3K9Ac and H4K12Ac, as well as p53K379Ac [Dayan and Hales, 2014].

Uncertainties and inconsistencies:
HDACs affect a large number of cellular proteins including histones, which reminds us the HDAC inhibition by HDIs hyperacetylates cellular proteins other than histones and exhibit additional biological effects. It is also noted that HDAC functions as the catalytic subunits of the large protein complex, which suggests that the inhibition of HDAC by HDIs affects the function of the large multiprotein complexes of HDAC [Falkenberg and Johnstone, 2014]. Related-analysis are usually indirect or in purified systems, therefore a direct cause-consequence relation is difficult to obtain.

Quantitative understanding:
To quantify acetylation by HDAC, stable isotope labeling with amino acids in cell culture (SILAC) method is used [Choudhary et al., 2009].

Response-response relationship:
SAHA or MS-275 treatment leads to an increase in acetylation of specific lysine residues on histones more than two-fold [Choudhary et al., 2009]. Acetylation of the variant histone H2AZ-a mark for DNA damage sites- was upregulated almost 20-fold by SAHA, whereas a number of sites on the core histones H3 and H4 are several times more highly regulated in response to SAHA than by MS-275 [Choudhary et al., 2009].
TSA (100 ng/ml) treatment leads to accumulation of the acetylated histones in a variety of mammalian cell lines, and the partially purified HDAC from wild-type FM3A cells was effectively inhibited by TSA (Ki = 3.4 nM) [Yoshida et al., 1990].

Taxonomic applicability:
The relationship between HDAC inhibition and increase in histone acetylation is conceivably well conserved among various species including mammals.
- Hyperacetylation by HDIs such as SAHA and Cpd-60 are observed in mice (Mus musculus) [Schroeder et al., 2013].
- TSA induces acetylation of histone H4 in a time-dependent manner in mouse cell lines (Mus musculus) [Alberts et al., 1998].
- AR-42, a novel HDI, induces hyperacetylation in human pancreatic cancer cells (Homo sapiens) [Henderson et al., 2016].
- SAHA and MS-275 lead to the hyperacetylation of lysine residues of histones in human cell lines of epithelial (A549) and lymphoid origin (Jurkat) (Homo sapiens) [Choudhary et al., 2009].
- SAHA treatment induces the H3 and H4 histone acetylation in human corneal fibroblasts and conjunctiva from rabbits after glaucoma filtration surgery (Homo sapiens, Oryctolagus cuniculus) [Sharma et al., 2016].
- TSA induces the acetylation of histones H3 and H4 in Brassica napus microspore cultures (Brassica napu) [Li et al., 2014].

References:
Alberts, A.S. et al. (1998), "Activation of SRF-regulated chromosomal templates by Rho-family GTPases requires a signal that also induces H4 hyperacetylation", Cell 92:475-487
Bannister, A. J. and Kouzarides, T. (2011), "Regulation of chromatin by histone modifications", Cell Res 21:381-395
Chen, S. et al. (2018), "Valproic acid attenuates traumatic spinal cord injury-induced inflammation via STAT1 and NF-kB pathway dependent of HDAC3", J Neuroinflammation 15:150
Choudhary, C. et al. (2009), "Lysine acetylation targets protein complexes and co-regulates major cellular functions", Science 325:834-840
Cousens, L. S. et al. (1979), "Different accessibilities in chromatin to histone acetylase", J Biol Chem 254:1716-1723
Dayan, C. and Hales, B.F. (2014), "Effects of ethylene glycol monomethyl ether and its metabolite, 2-methoxyacetic acid, on organogenesis stage mouse limbs in vitro", Birth Defects Res (Part B) 101:254-261
Eikel, D. et al. (2006), "Teratogenic effects mediated by inhibition of histone deacetylases: evidence from quantitative structure activity relationships of 20 valproic acid derivatives", Chem Res Toxicol 19:272-278
Falkenberg, K.J. and Johnstone, R.W. (2014), "Histone deacetylases and their inhibitors in cancer, neurological disease and immune disorders", Nat Rev Drug Discov 13:673-691
Gallinari, P. et al. (2007), "HDACs, histone deacetylation and gene transcription: From molecular biology to cancer therapeutics", Cell Res 17:195-211
Gottlicher, M. et al. (2001), "Valproic acid defines a novel class of HDAC inhibitors inducing differentiation of transformed cells", EMBO J 20:6969-6978
Henderson, S.E. et al. (2016), "Suppression of tumor growth and muscle wasting in a transgenic mouse model of pancreatic cancer by the novel histone deacetylase inhibitor AR-42", Neoplasia 18:765-774
Kouzarides, T. (2007), "Chromatin modifications and their function", Cell 128:693-705
Lagger, G. et al. (2002), "Essential function of histone deacetylase 1 in proliferation control and CDK inhibitor repression", EMBO J 21:2672-2681
Li, H. et al. (2014), "The histone deacetylase inhibitor trichostatin A promotes totipotentcy in the male gametophyte", Plant Cell 26:195-209
Luger, K. et al. (1997), "Crystal structure of the nucleosome core particle at 2.8 a resolution", Nature 389:251-260
Menegola, E. et al. (2005), "Inhibition of histone deacetylase activity on specific embryonic tissues as a new mechanism for teratogenicity", Birth Defects Res B Dev Reprod Toxicol 74:392-398
Riggs, M.G. et al. (1977), "N-butyrate causes histone modification in HeLa and friend erythroleukaemia cells", Nature 268:462-464
Schroeder, F.A. et al. (2013), "A selective HDAC 1/2 inhibitor modulates chromatin and gene expression in brain and alters mouse behavior in two mood-related tests", PLoS One 8:e71323
Sharma, A. et al. (2016), "Epigenetic modification prevents excessive wound healing and scar formation after glaucoma filtration surgery", Invest Ophthalmol Vis Sci 57:3381-3389
Wade, M.G. et al. (2008), "Methoxyacetic acid-induced spermatocyte death is associated with histone hyperacetylation in rats", Biol Reprod 78:822-831
Yoshida, M. et al. (1990), "Potent and specific inhibition of mammalian histone deacetylase both in vivo and in vitro by trichostatin A", J Biol Chem 265:17174-17179